Data on one enzyme class from the literature (BRENDA) (part 3 of 3)
Reaction: geranylgeranyl diphosphate + protein-cysteine = S-geranylgeranyl-protein + diphosphate
Natural substrates and products in Mus musculus: geranylgeranyl diphosphate + protein-cysteine -> S-geranylgeranyl-protein + diphosphate (enzyme crucial for membrane association and function of Rab proteins in intracellular vesicular trafficking) [Goalstone 1999]
Substrates and products in Mus musculus: geranylgeranyl diphosphate + protein-cysteine -> S-geranylgeranyl-protein + diphosphate (substrate are Rab3 and Rab4) [Goalstone 1999]; geranylgeranyl diphosphate + Rab-protein-cysteine -> S-geranylgeranyl-Rab-protein + diphosphate [Coxon 2005]; geranylgeranyl diphosphate + protein-cysteine -> S-geranylgeranyl-protein + diphosphate [Claessens 2008]
Activators (+) in Mus musculus: Insulin (promotes the phosphorylation of the alpha subunit of enzyme without an effect on beta subunit, and activation of enzyme, insulin increases the amount of geranylgeranylated Rab3 and Rab4 proteins) [Goalstone 1999]
Inhibitors (-) in Mus musculus: perillyl alcohol inhibits insulin induced activation of enzyme, but not GGTI-298 and alpha-hxdroxyfarnesylphosphonic acid, PD 98056 inhibits the ability of insulin to increase the amount of geranylgeranylated Rab3 and Rab4 proteins [Goalstone 1999]; 2-(3-pyridinyl)-1-ethylidene-1,1-phosphonocarboxylic acid (causes rapid accumulation of unprenylated Rabs within the cytosol of osteoclasts and macrophages due to specific inhibition of Rab GGTase) [Coxon 2005]; 2-(3-pyridinyl)-1-hydroxyethylidene-1,1-bisphosphonic acid (causes rapid accumulation of unprenylated Rabs within the cytosol of osteoclasts and macrophages due to specific inhibition of Rab GGTase) [Coxon 2005]; 2-(3-pyridinyl)-1-hydroxyethylidene-1,1-phosphonocarboxylic acid (causes rapid accumulation of unprenylated Rabs within the cytosol of osteoclasts and macrophages due to specific inhibition of Rab GGTase) [Coxon 2005]; 2-PEPC (i.e.3-PEPC, protein geranylgeranyltransferase-II is the major pharmacological target of the inhibitor) [Coxon 2011]; 3-(1-methylpyridin-1-ium-3-yl)-2-phosphonopropanoate (i.e.NE1048 , protein geranylgeranyltransferase-II is the major pharmacological target of the inhibitor) [Coxon 2011]; 3-PEHPC (i.e.3-PEHPC, protein geranylgeranyltransferase-II is the major pharmacological target of the inhibitor) [Coxon 2011]; 3-PEPC (i.e.2-PEPC, protein geranylgeranyltransferase-II is the major pharmacological target of the inhibitor) [Coxon 2011]; protein geranylgeranyltransferase-II is the major pharmacological target of phosphonocarboxylate inhibitors. Analysis of several different phosphonocarboxylate drugs demonstrates a very good correlation between the ability of these drugs to inhibit the enzyme with their ability to reduce macrophage cell viability and induce apoptosis [Coxon 2011]; risedronate [Coxon 2011]
Function in Mus musculus: physiological function (cells from the gunmetal gm/gm mouse, which bear a homozygous mutation in protein geranylgeranyltransferase-II that results in about 80% reduced activity of this enzyme compared to wild-type or heterozygous mice, are more sensitive to the effects of active phosphonocarboxylates, including reducing macrophage cell viability, inhibiting osteoclast formation and inhibiting fluid-phase endocytosis) [Coxon 2011]; physiological function (inhibition of GGTase II, but not GGTase I, leads to an increase in UPR and apoptosis markers. Inhibition produces a retention of mucin MUC1 protein inside the cell. Rab inhibition, via either GGDPS or GGTase II inhibition, results in cytotoxic effects across all tested cell lines) [Haney 2019]
Source tissue in Mus musculus: adipocyte [Goalstone 1999]; fibroblast [Goalstone 1999]; J774.2 cell [Coxon 2005]; pancreas [Haney 2019]; pancreatic cancer cell [Haney 2019]
Molecular weight in Mus musculus: 38000 Da (theoretical molecular weight of c-Myc-protein-labelled Rabggtb) [Claessens 2008]
Natural substrates and products in Caenorhabditis elegans: reduction in RabGGT function can be sufficient to induce cancer cell lines to undergo p53-independent apoptosis [Lackner 2005]
Inhibitors (-) in Caenorhabditis elegans: BMS1 [Lackner 2005]; BMS2 [Lackner 2005]; BMS3 [Lackner 2005]; BMS4 [Lackner 2005]
Application in Caenorhabditis elegans: medicine (RabGGT is a therapeutically relevant target for modulation of apoptosis) [Lackner 2005]
Natural substrates and products in Bos taurus: geranylgeranyl diphosphate + protein-cysteine -> S-geranylgeranyl-protein + diphosphate (the Rab protein Rab8-GTPase, which end with a Cys-Val-Leu-Leu motif able to serve as a substrate for either geranylgeranyl transferase I and II, but modified predominantly by either geranylgeranyl transferase II in vivo) [Wilson 1998]; geranylgeranyl diphosphate + protein-cysteine -> S-geranylgeranyl-protein + diphosphate (reaction is critical for membrane localization of Rab proteins and for their interaction with soluble regulatory proteins) [Wilson 1998]
Substrates and products in Bos taurus: geranylgeranyl diphosphate + protein-cysteine -> S-geranylgeranyl-protein + diphosphate (enzyme attaches geranylgeranyl groups to two C-terminal cysteines in Ras-related GTPases of a single family, the Rab family, Ypt/Sec4 in lower eukaryotes, that terminate in XXCC, XCXC and CCXX motifs, reaction only if Rab is bound to a carrier protein termed Rab escort protein, REP) [Wilson 1998]; geranylgeranyl diphosphate + protein-cysteine -> S-geranylgeranyl-protein + diphosphate (Rab protein forms a stable complex with Rab escort protein, REP) [Wilson 1998]; geranylgeranyl diphosphate + Rab1B -> ? [Wilson 1998]; geranylgeranyl diphosphate + Rab8 -> ? (the Rab protein Rab8-GTPase, which end with a Cys-Val-Leu-Leu motif able to serve as a substrate for either geranylgeranyl transferase I and II, but modified predominantly by either geranylgeranyl transferase II in vitro, but the mutation of Y78D prevents Rab8 from serving as a substrate) [Wilson 1998]
Substrates and products in Nicotiana tabacum / Solanum lycopersicum: geranylgeranyl diphosphate + protein-cysteine -> S-geranylgeranyl-protein + diphosphate (substrate are three tomato cDNAs endcoding Rab-like proteins: LeRab1A, B and C with mutant and wild-type prenylation motif, LeRab1B is the best substrate for the plant enzyme, but LeRab1A is the best substrate for yeast enzyme) [Loraine 1996]
Activators (+) in Nicotiana tabacum / Solanum lycopersicum: Nonidet P-40 (the plant enzyme activity is enhanced by detergent) [Loraine 1996]
Inhibitors (-) in Nicotiana tabacum / Solanum lycopersicum: plant enzyme is inhibited by mutant Rab lacking a prenylation consence sequence [Loraine 1996]
Substrates and products in Saccharomyces cerevisiae JRY1550: geranylgeranyl diphosphate + protein-cysteine -> S-geranylgeranyl-protein + diphosphate (enzyme attaches geranylgeranyl groups to two C-terminal cysteines in Ras-related GTPases of a single family, the Rab family, Ypt/Sec4 in lower eukaryotes, that terminate in XXCC, XCXC and CCXX motifs, reaction only if Rab is bound to a carrier protein termed Rab escort protein, REP) [Witter 1996]; geranylgeranyl diphosphate + Ypt1p -> ? (yeast enzyme catalyses the prenylation of Ypt1p in the presence of an escort protein, Msi4p) [Witter 1996]

Enzyme: EC 2.5.1.60: protein geranylgeranyltransferase type II.
Protein in Mus musculus: studied in [Goalstone 1999, Coxon 2005, Claessens 2008, Coxon 2011, Haney 2019]
Names used in Mus musculus: Rab geranylgeranyl transferase [Coxon 2005, Claessens 2008]; Rab GGTase [Coxon 2005]; Rabggtb (beta subunit of Rab geranylgeranyl transferase) [Claessens 2008]
Protein in Caenorhabditis elegans: studied in [Lackner 2005]
Names used in Caenorhabditis elegans: Rab geranylgeranyl transferase [Lackner 2005]; RabGGT [Lackner 2005]
Protein in Bos taurus: studied in [Wilson 1998]
Protein in Nicotiana tabacum / Solanum lycopersicum: studied in [Loraine 1996]
Protein in Saccharomyces cerevisiae JRY1550: studied in [Witter 1996]
Protein in Arabidopsis thaliana Col-0: RGTB1 (Q84J75), RGTB2 (Q9LHL5) (RGTB1 (Q84J75): gene rgtb1; RGTB2 (Q9LHL5): gene rgtb2) [Gutkowska 2015]

References:
[Wilson 1998] Wilson, A.L.; Erdman, R.A.; Castellano, F.; Maltese, W.A. Prenylation of Rab8 GTPase by type I and type II geranylgeranyl transferases (1998), Biochem. J., 333, 497-504.
[Goalstone 1999] Goalstone, M.L.; Leitner, J.W.; Golovchenko, I.; Stjernholm, M.R.; Cormont, M.; Le Marchand-Brustel, Y.; Draznin, B. Insulin promotes phosphorylation and activation of geranylgeranyltransferase II. Studies with geranylgeranylation of rab-3 and rab-4 (1999), J. Biol. Chem., 274, 2880-2884.
[Loraine 1996] Loraine, A.E.; Yalovsky, S.; Fabry, S.; Gruissen, W. Tomato Rab1A homologs as molecular tools for studying Rab geranylgeranyl transferase in plant cells (1996), Plant Physiol., 110, 1337-1347.
[Witter 1996] Witter, D.J.; Poulter, C.D. Yeast geranylgeranyltransferase type-II: steady state kinetic studies of the recombinant enzyme (1996), Biochemistry, 35, 10454-10463.
[Coxon 2005] Coxon, F.P.; Ebetino, F.H.; Mules, E.H.; Seabra, M.C.; McKenna, C.E.; Rogers, M.J. Phosphonocarboxylate inhibitors of Rab geranylgeranyl transferase disrupt the prenylation and membrane localization of Rab proteins in osteoclasts in vitro and in vivo (2005), Bone, 37, 349-358.
[Lackner 2005] Lackner, M.R.; Kindt, R.M.; Carroll, P.M.; Brown, K.; Cancilla, M.R.; Chen, C.; de Silva, H.; Franke, Y.; Guan, B.; Heuer, T.; Hung, T.; Keegan, K.; Lee, J.M.; Manne, V.; O'Brien, C.; Parry, D.; Perez-Villar, J.J.; Reddy, R.K.; Xiao, H.; Zhan, H.; Cockett, M.; Plowman, G.; Fitzgerald, K.; Costa, M.; Ross-Macdonald, P. Chemical genetics identifies Rab geranylgeranyl transferase as an apoptotic target of farnesyl transferase inhibitors (2005), Cancer Cell, 7, 325-336.
[Claessens 2008] Claessens, A.; Weyn, C.; Merregaert, J. The cytoplasmic domain of chondrolectin interacts with the beta-subunit of Rab geranylgeranyl transferase (2008), Cell. Mol. Biol. Lett., 13, 250-259.
[Coxon 2011] Coxon, F.P.; Taylor, A.; Stewart, C.A.; Baron, R.; Seabra, M.C.; Ebetino, F.H.; Rogers, M.J. The gunmetal mouse reveals Rab geranylgeranyl transferase to be the major molecular target of phosphonocarboxylate analogues of bisphosphonates (2011), Bone, 49, 111-121.
[Gutkowska 2015] Gutkowska, M.; Wnuk, M.; Nowakowska, J.; Lichocka, M.; Stronkowski, M.M.; Swiezewska, E. Rab geranylgeranyl transferase beta subunit is essential for male fertility and tip growth in Arabidopsis (2015), J. Exp. Bot., 66, 213-224.
[Haney 2019] Haney, S.L.; Varney, M.L.; Chhonker, Y.S.; Shin, S.; Mehla, K.; Crawford, A.J.; Smith, H.J.; Smith, L.M.; Murry, D.J.; Hollingsworth, M.A.; Holstein, S.A. Inhibition of geranylgeranyl diphosphate synthase is a novel therapeutic strategy for pancreatic ductal adenocarcinoma (2019), Oncogene, 38, 5308-5320 .